Cdh2 (cadherin 2)
Mus musculus, PhosphoSitePlus regulatory sites

Protein type: Cell adhesion; Membrane protein, integral; Motility/polarity/chemotaxis
UniProt: P15116

Modified sites with a known effect (2):
- Y852 phosphorylation: NDPTAPPyDSLLVFD | domain CADH_Y-type_LIR | function: molecular association, regulation | protein binding: SHC1 (induced) | PMID 10502299
- Y884 phosphorylation: SSGGDQDyDYLNDWG | domain CADH_Y-type_LIR | function: molecular association, regulation | protein binding: SHC1 (induced) | PMID 10502299
